Pathway figure: Main signalling pathway mechanisms of SASP in lymphoma cellular resistance
Paper: Ageing microenvironment mediates lymphocyte carcinogenesis and lymphoma drug resistance: From mechanisms to clinical therapy (Review). Yue Zhang, et al. Int J Oncol. 2024 Jun;64(6). PMC11095602, F1
Possible Homo sapiens genes, matched automatically to the figure's text: IL15, CXCL8, IL6, ASPRV1, MAPK3, MAPK1, WNT1, WNT2, WNT2B, WNT3, WNT3A, WNT4, WNT6, WNT7A, WNT7B, WNT8A, WNT8B, WNT9A, WNT9B, WNT10A, WNT10B, WNT11, WNT16, WNT5A, WNT5B, NOTCH1, NOTCH2, NOTCH3, NOTCH4, CDKN2A, H3P10, CDKN1A, TCEAL1, NSG1, H3P16, AKT1, AKT2, AKT3, MTOR, NFKB1, TP53, TP63, TP73

Caption: Main signalling pathway mechanisms of SASP in lymphoma cellular resistance. The loss of p53 and expression of NF-κB exacerbate the paracrine activity of SASP, which promotes cytokine secretion, as well as signal transduction pathways, including mTOR/NOTCH/ERK/JAK-STAT, mediate the stem-like proliferation of lymphoma senescent cells. All of these facilitate the drug resistant characteristics of lymphoma cells. SASP, senescent-associated secretory phenotype
